Category: class o2 tetrapod specific odorant odorant odorant family 9
Organism: Homo sapiens
Source: GPCRdb, functional category of intercellular communication
Parent category: receptor

Members (9):
- OR9A2, OR9A4, OR9G1, OR9G4, OR9G9, OR9I1, OR9K2, OR9Q1, OR9Q2